A lipid-related gene of Saccharomyces cerevisiae S288c (LIPID MAPS Proteome Database).

EC Number: 2.4.1.259
Catalytic Activity: Dolichyl beta-D-mannosyl phosphate + D-Man- alpha-(1->2)-D-Man-alpha-(1->2)-D-Man-alpha-(1->3)-(D-Man-alpha- (1->2)-D-Man-alpha-(1->3)-(D-Man-alpha-(1->6))-D-Man-alpha- (1->6))-D-Man-beta-(1->4)-D-GlcNAc-beta-(1->4)-D-GlcNAc- diphosphodolichol = D-Man-alpha-(1->2)-D-Man-alpha-(1->2)-D-Man- alpha-(1->3)-[D-Man-alpha-(1->2)-D-Man-alpha-(1->3)-(D-Man-alpha- (1->2)-D-Man-alpha-(1->6))-D-Man-alpha-(1->6)]-D-Man-beta-(1->4)- D-GlcNAc-beta-(1->4)-D-GlcNAc-diphosphodolichol + dolichyl phosphate. {ECO:0000269 PubMed:15987956}.
Catalytic Activity: Dolichyl beta-D-mannosyl phosphate + D-Man- alpha-(1->2)-D-Man-alpha-(1->2)-D-Man-alpha-(1->3)-(D-Man-alpha- (1->3)-D-Man-alpha-(1->6))-D-Man-beta-(1->4)-D-GlcNAc-beta-(1->4)- D-GlcNAc-diphosphodolichol = D-Man-alpha-(1->2)-D-Man-alpha- (1->2)-D-Man-alpha-(1->3)-(D-Man-alpha-(1->2)-D-Man-alpha-(1->3)- D-Man-alpha-(1->6))-D-Man-beta-(1->4)-D-GlcNAc-beta-(1->4)-D- GlcNAc-diphosphodolichol + dolichyl phosphate. {ECO:0000269 PubMed:15987956}.
Function: Catalyzes the transfer of mannose from Dol-P-Man to lipid-linked oligosaccharides. {ECO:0000269 PubMed:15987956}.
Pathway: Protein modification; protein glycosylation.
Similarity: Belongs to the glycosyltransferase 22 family. {ECO:0000305}.
Subcellular Location: Endoplasmic reticulum membrane {ECO:0000250}; Multi-pass membrane protein {ECO:0000250}.
KEGG pathways: N-Glycan biosynthesis
GO function: dol-P-Man:Man(6)GlcNAc(2)-PP-Dol alpha-1,2-mannosyltransferase activity (IEA); dol-P-Man:Man(8)GlcNAc(2)-PP-Dol alpha-1,2-mannosyltransferase activity (IEA); glycolipid mannosyltransferase activity (IMP); mannosyltransferase activity (IMP)
GO process: dolichol-linked oligosaccharide biosynthetic process (IMP); mannosylation (IMP); protein glycosylation (IMP)
GO component: endoplasmic reticulum (IMP); integral component of membrane (IEA)
Domains: GPI mannosyltransferase

Together, these records describe ALG9, dolichyl-P-Man:Man(6)GlcNAc(2)-PP-dolichol alpha-1,2-mannosyltransferase (Saccharomyces cerevisiae S288c).